Probable S-adenosyl-L-methionine-dependent methyltransferase METT5D1 (gene METT5D1, UniProt A6NJ78, HMDBP09017, locus 11p14.1); also called Methyltransferase 5 domain-containing protein 1

Organism: Homo sapiens
EC: 2.1.1.-
General function: Involved in methyltransferase activity
Specific function: Probable S-adenosyl-L-methionine-dependent methyltransferase
Domains: Methyltransf_5 (PF01795)

Associated metabolites:
S-Adenosylmethionine

Gene Ontology:
Function: transferase activity, transferring one-carbon groups; catalytic activity; transferase activity; methyltransferase activity

References:
PMID 14702039, PMID 15489334, PMID 16554811